Pathway figure: The molecular mechanism underlying JPH3‐mediated DDP resistance in ATC
Paper: JPH3 Facilitates Cisplatin Resistance in Anaplastic Thyroid Cancer via Activation of the JAK–STAT Signaling Pathway. Xiuyan Wang, et al. Cancer Med. 2026 Mar;15(3). PMC13093850, F7

Caption: Schematic illustration of the molecular mechanism underlying JPH3‐mediated DDP resistance in ATC. JPH3 is significantly upregulated in ATC cells and promotes tumorigenesis by activating the COL26A1‐dependent JAK–STAT signaling pathway; moreover, sustained JPH3 overexpression amplifies signaling through this axis, thereby conferring resistance to DDP
